GDP-L-galactose/GDP-D-glucose: hexose 1-phosphate guanylyltransferase
Rhea reaction RHEA:66032

Enzyme classification: EC 2.7.7.69, GDP-L-galactose/GDP-D-glucose: hexose 1-phosphate guanylyltransferase
Equation: GDP-alpha-D-glucose + alpha-D-mannose 1-phosphate = alpha-D-glucose 1-phosphate + GDP-alpha-D-mannose
Participants:
- GDP-alpha-D-glucose [GDP-α-D-glucose(2−)]: CHEBI:62230; formula C16H23N5O16P2, charge -2; SMILES Nc1nc2c(ncn2[C@@H]2O[C@H](COP(=O)([O-])OP(=O)([O-])O[C@H]3O[C@H](CO)[C@@H](O)[C@H](O)[C@H]3O)[C@@H](O)[C@H]2O)c(=O)[nH]1
- alpha-D-mannose 1-phosphate [α-D-mannose 1-phosphate(2−)]: CHEBI:58409; formula C6H11O9P, charge -2; SMILES O=P([O-])([O-])O[C@H]1O[C@H](CO)[C@@H](O)[C@H](O)[C@@H]1O
- alpha-D-glucose 1-phosphate [α-D-glucose 1-phosphate(2−)]: CHEBI:58601; formula C6H11O9P, charge -2; SMILES O=P([O-])([O-])O[C@H]1O[C@H](CO)[C@@H](O)[C@H](O)[C@H]1O
- GDP-alpha-D-mannose [GDP-α-D-mannose(2−)]: CHEBI:57527; formula C16H23N5O16P2, charge -2; SMILES Nc1nc2c(ncn2[C@@H]2O[C@H](COP(=O)([O-])OP(=O)([O-])O[C@H]3O[C@H](CO)[C@@H](O)[C@H](O)[C@@H]3O)[C@@H](O)[C@H]2O)c(=O)[nH]1
Reaction SMILES (left to right): NC1=NC2=C(/N=C\N2[C@@H]2O[C@H](COP(=O)([O-])OP(=O)([O-])O[C@H]3O[C@H](CO)[C@@H](O)[C@H](O)[C@H]3O)[C@@H](O)[C@H]2O)C(=O)N1.O=P([O-])([O-])O[C@H]1O[C@H](CO)[C@@H](O)[C@H](O)[C@@H]1O>>O=P([O-])([O-])O[C@H]1O[C@H](CO)[C@@H](O)[C@H](O)[C@H]1O.NC1=NC2=C(N=CN2[C@@H]2O[C@H](COP(=O)([O-])OP(=O)([O-])O[C@H]3O[C@H](CO)[C@@H](O)[C@H](O)[C@@H]3O)[C@@H](O)[C@H]2O)C(=O)N1
Status: approved, chemically balanced.
Cross-references: MetaCyc RXN-22065

Literature: PMID:17950389, PMID:18463094, PMID:17462988
